Equation: (Z)-desulfoglucotropeolin + 3'-phosphoadenylyl sulfate = (Z)-glucotropeolin + adenosine 3',5'-bisphosphate + H(+)
Left side:
- (Z)-desulfoglucotropeolin: CHEBI:136422; formula C14H19NO6S, charge 0; SMILES OC[C@H]1O[C@@H](S/C(Cc2ccccc2)=N\O)[C@H](O)[C@@H](O)[C@@H]1O
- 3'-phosphoadenylyl sulfate [3'-phosphonato-5'-adenylyl sulfate(4−)]: CHEBI:58339; formula C10H11N5O13P2S, charge -4; SMILES Nc1ncnc2c1ncn2[C@@H]1O[C@H](COP(=O)([O-])OS(=O)(=O)[O-])[C@@H](OP(=O)([O-])[O-])[C@H]1O
Right side:
- (Z)-glucotropeolin [glucotropeolin(1−)]: CHEBI:58021; formula C14H18NO9S2, charge -1; SMILES O=S(=O)([O-])O/N=C(/Cc1ccccc1)S[C@@H]1O[C@H](CO)[C@@H](O)[C@H](O)[C@H]1O
- adenosine 3',5'-bisphosphate [adenosine 3',5'-bismonophosphate(4−)]: CHEBI:58343; formula C10H11N5O10P2, charge -4; SMILES Nc1ncnc2c1ncn2[C@@H]1O[C@H](COP(=O)([O-])[O-])[C@@H](OP(=O)([O-])[O-])[C@H]1O
- H(+) [hydron]: CHEBI:15378; formula H, charge 1; SMILES [H+]
Reaction SMILES (left to right): OC[C@H]1O[C@@H](S/C(CC2=CC=CC=C2)=N\O)[C@H](O)[C@@H](O)[C@@H]1O.NC1=NC=NC2=C1N=CN2[C@@H]1O[C@H](COP(=O)([O-])OS(=O)(=O)[O-])[C@@H](OP(=O)([O-])[O-])[C@H]1O>>O=S(=O)([O-])O/N=C(/CC1=CC=CC=C1)S[C@@H]1O[C@H](CO)[C@@H](O)[C@H](O)[C@H]1O.NC1=NC=NC2=C1N=CN2[C@@H]1O[C@H](COP(=O)([O-])[O-])[C@@H](OP(=O)([O-])[O-])[C@H]1O.[H+]
Status: approved, chemically balanced.

Enzymes curated in Swiss-Prot (1 proteins, 1 organisms):
- Arabidopsis thaliana (Mouse-ear cress): SOT16 (Q9C9D0; experimental; PMID:19077143)

Literature: PMID:16367753, PMID:2524977, PMID:19077143

Enzyme classification: EC 2.8.2.24, aromatic desulfoglucosinolate sulfotransferase
Gene Ontology function: GO:0047364 aromatic desulfoglucosinolate sulfotransferase activity
Cross-references: MetaCyc RXN-4606; KEGG R03214
Rhea entry RHEA:20281.
